Text mining of the figure suggests these Homo sapiens genes: IL10, TYK2, STAT3

Caption: Mitochondrial‐targeted therapeutic strategies for OSCC. This strategy involves administering drugs that increase the production of mitochondrial ROS within tumour cells. This heightened ROS production induces DNA damage, ultimately resulting in cancer cell death. This figure illustrates the key mitochondrial pathways targeted in OSCC treatment. Mitochondrial apoptosis pathway (MAP)—Activation of Cyt C release triggers caspase‐mediated apoptosis. ROS modulation—Increased mitochondrial ROS can induce DNA damage and promote cell death, while antioxidant defences contribute to chemoresistance and metabolic reprogramming—Altered oxidative phosphorylation (OXPHOS) and glycolysis influence tumour proliferation and drug resistance
Paper: Emerging Therapeutic Strategies in Oral Cancer: Epigenetic, Mitochondrial and Immunotherapy Approaches. Geetha Shanmugam, et al. J Cell Mol Med. 2026 Apr;30(8). PMC13107426, F1
Pathway figure: Mitochondrial‐targeted therapeutic strategies for OSCC
